Reaction: 75 beta-D-glucose (MNXM1364060) + 225 D-glucopyranose 1-phosphate (MNXM1364212) = Starch n=300 repeat units (80 repeat units amylose, 220 repeat units amylopectin, corresponds to maize starch) (MNXM146233) + 225 phosphate (MNXM9) + 74 H2O (WATER)
Not balanced or not checked.
Compounds:
- beta-D-glucose (MNXM1364060; chebi:15903), C6H12O6, charge 0, SMILES OC[C@H]1O[C@@H](O)[C@H](O)[C@@H](O)[C@@H]1O
- D-glucopyranose 1-phosphate (MNXM1364212; chebi:57629), C6H11O9P, charge -2, SMILES O=P([O-])([O-])OC1O[C@H](CO)[C@@H](O)[C@H](O)[C@H]1O
- Starch n=300 repeat units (80 repeat units amylose, 220 repeat units amylopectin, corresponds to maize starch) (MNXM146233; biggM:starch300)
- phosphate (MNXM9; chebi:43474), HO4P, charge -2, SMILES [H]OP(=O)([O-])[O-]
- H2O (WATER; mnx:WATER), H2O, charge 0, SMILES [H]O[H]

The same reaction in each source database:
- BiGG: 225 D-Glucose 1-phosphate + 75 D-Glucose = 74 H2O H2O + 225 Phosphate + Starch n=300 repeat units (80 repeat units amylose, 220 repeat units amylopectin, corresponds to maize starch)

Names: Degradation of starch300 by phosphorylase, amylase, dextrinase, maltase (chloroplast), 1:3 glc-B:g1p (light-dep rxn)

Source identifiers: BiGG STARCH300DEGRB
MetaNetX MNXR138839
